Pathway figure: Reconnoitering the Therapeutic Role of Curcumin in Disease Prevention and Treatment: Lessons Learnt and Future Directions
Paper: Reconnoitering the Therapeutic Role of Curcumin in Disease Prevention and Treatment: Lessons Learnt and Future Directions. Bala Mohan Sivani, et al. Metabolites. 2022 Jul;12(7):639. PMC9320502, F3
Possible Homo sapiens genes, matched automatically to the figure's text: MAF, TRAF6, NLRP3
Possible Mus musculus genes, matched automatically to the figure's text: Maf, 106821731, Traf6, Nlrp3

Caption: Role of curcumin in the inflammatory signaling pathway.
